Organism: Shewanella baltica (strain OS195)

Sub-pathway: biotin from 7,8-diaminononanoate
Step 2 of 2: Biotin synthase, gene bioB (Sbal195_1795), UniProt A9KY60, EC 2.8.1.6
  (4R,5S)-dethiobiotin + (sulfur carrier)-SH + 2 reduced [2Fe-2S]-[ferredoxin] + 2 S-adenosyl-L-methionine = (sulfur carrier)-H + biotin + 2 5'-deoxyadenosine + 2 L-methionine + 2 oxidized [2Fe-2S]-[ferredoxin] [RHEA:22060]
  Cofactors: [4Fe-4S] cluster, [2Fe-2S] cluster
  Function: Catalyzes the conversion of dethiobiotin (DTB) to biotin by the insertion of a sulfur atom into dethiobiotin via a radical-based mechanism.
  Evidence for the pathway: by sequence model

Pathway: biotin biosynthesis (cofactor biosynthesis) in Shewanella baltica (strain OS195).
